# Ranunculin
KEGG compound C08512

Properties:
  Formula: C11H16O8
  Exact mass: 276.0845
  Mol weight: 276.24

Classification:
  Phytochemical compounds > Amino acid related compounds > Cyanogenic glucosides > Others
  Natural toxins > Phytotoxins > Others > Others
  Glycosides > O-glycosides > Cyanogenic glycosides

Cross-references:
  CAS: 644-69-9
  PubChem: 10705
  ChEBI: 8778
  KNApSAcK: C00001322
  J-GLOBAL: J205.922C
